Pathway figure: Alliance for Cellular Signaling Plasmid Collection
Paper: The Alliance for Cellular Signaling Plasmid Collection. Joelle R. Zavzavadjian, et al. Mol Cell Proteomics. ;6(3):413-424. PMC3579516, F7
Text mining of the figure suggests these Homo sapiens genes: FGFR4, KDR, INSR, KIT, 107966124, ALK, LYN, LTK, RYK, BLK, ITK, FRK, SRM, TEC, RIPK2, ACTR2, CSK, FES, FER, BMPR2, MOS, DYRK2, NRK, NRBP2, WNK2, MLKL, SLK, SCYL2, TBCK, RNASEL, RNASE1, MYT1, WEE1, HASPIN, CDC7, CDK7, PLK4, TLK2, GAK, PLK3, ULK3, PLK2, GRK2, GRK7, ULK4, GRK4, AR, NEK10, PKN3, PRKY, PRKX, LATS2, OBSCN, SPEG, STK33, MASTL, MAST2, TRIO, ROCK2, HUNK, SNRK, DMPK, MAST4, ADCK2, PKD2, PKD1, TSSK2, DAPK2, CASK, BRSK2, NUAK2, MAPKAPK2, PSKH2, ATM, MARK4, MARK3, H1-1, MARK2

Caption: Relationships between members of the protein kinase superfamily (kinome dendrogram reprinted with permission from Cell Signaling Technology, Inc. and Manning et al. )) are shown. Group names are: AGC containing cAMP-dependent protein kinase (PKA), cGMP-dependent protein kinase (PKG), and protein kinase C (PKC); CAMK calcium/calmodulin-dependent protein kinase; CK1 casein kinase 1; CMGC containing CDK, mitogen-activated protein kinase (MAPK), glycogen synthase kinase 3 (GSK3), and CDC-like kinase (CLK) families; STE homologs of the yeast Sterile kinases; TK tyrosine kinase; TKL tyrosine kinase-like. Insets highlight several atypical and mouse-specific kinases in the AfCS collection. The murine orthologs of all kinases highlighted red are represented in the AfCS plasmid database and are available through the ATCC (see for clone IDs).
